Reactions and enzymes of one metabolic pathway
1. S-adenosyl-L-methionine + xanthosine = S-adenosyl-L-homocysteine + 7-methylxanthosine
   enzyme: 7-methylxanthosine synthase (EC 2.1.1.158)
   note: natural substrates
   ids: KEGG R07917; MetaCyc RXN-7596; SABIO-RK 15254; BRENDA BR48812
2. S-adenosyl-L-methionine + 7-methylxanthine = S-adenosyl-L-homocysteine + 3,7-dimethylxanthine + H+
   enzyme: theobromine synthase (EC 2.1.1.159); caffeine synthase (EC 2.1.1.160)
   note: natural substrates
   ids: KEGG R07919; MetaCyc RXN-7598; SABIO-RK 14237; BRENDA BR48813
3. S-adenosyl-L-methionine + 3,7-dimethylxanthine = S-adenosyl-L-homocysteine + 1,3,7-trimethylxanthine
   enzyme: caffeine synthase (EC 2.1.1.160)
   note: natural substrates
   ids: KEGG R07920; MetaCyc RXN-7599; SABIO-RK 14238; BRENDA BR48814
4. 7-methylxanthosine + H2O = 7-methylxanthine + D-ribose
   enzyme: N-methyl nucleosidase (EC 3.2.2.25)
   note: natural substrates
   ids: KEGG R07918; MetaCyc RXN-7597; BRENDA BR48807
Gene names in square brackets are Swiss-Prot proteins with that EC number.

Pathway: caffeine biosynthesis I (MetaCyc pathway; reactions matched in BKMS-react)